Glioblastoma multiforme: insights into pathogenesis, key signaling pathways, and therapeutic strategies
Glioblastoma multiforme: insights into pathogenesis, key signaling pathways, and therapeutic strategies. Ashkan Pouyan, et al. Mol Cancer. 2025;24(NA). PMC11863469, F5

Regorafenib targets key pathways involved in tumor progression, including stromal kinases (FGFR, PDGFR) that regulate the TME, angiogenic kinases (VEGFRs, Tie-2) critical for blood vessel formation and stabilization, and oncogenic kinases (RET, KIT) that drive tumor cell proliferation and survival. A notable mechanism of action is its inhibition of CSF-1R on macrophages, which disrupts the development and maintenance of tumor-TAMs. By targeting TAMs, regorafenib diminishes its role in promoting tumor growth and immune evasion, shifting the TME toward an anti-angiogenic and anti-proliferative state. Additionally, regorafenib’s inhibition of VEGFRs and Tie-2 enhances its anti-angiogenic effects by reducing the formation of blood vessels necessary for tumor growth and metastasis

Candidate Homo sapiens genes, from OCR of the figure and alias matching: CSF1R, KIT, FLT1, KDR, FLT4, RET, PDGFRB, PDGFRA, BRAF, FGFR1, FGFR2, FGFR3, FGFR4, FGFRL1, RAF1
